L-proline biosynthesis in Escherichia coli O81 (strain ED1a)

Class: Amino-acid biosynthesis

Sub-pathway: L-glutamate 5-semialdehyde from L-glutamate
Step 1 of 2: Glutamate 5-kinase, gene proB (ECED1_0276), UniProt B7MQ78, EC 2.7.2.11
  L-glutamate + ATP = L-glutamyl 5-phosphate + ADP [RHEA:14877]
  Location: Cytoplasm
  Function: Catalyzes the transfer of a phosphate group to glutamate to form L-glutamate 5-phosphate.
  Evidence for the pathway: by sequence model
Step 2 of 2: Gamma-glutamyl phosphate reductase, gene proA (ECED1_0277), UniProt B7MQ79, EC 1.2.1.41
  L-glutamate 5-semialdehyde + phosphate + NADP(+) = L-glutamyl 5-phosphate + NADPH + H(+) [RHEA:19541]
  Location: Cytoplasm
  Evidence for the pathway: by sequence model
